Fluazinam: biotransformation pathway (enviPath, EAWAG-SOIL)

Fluazinam is metabolised by microbial activity. The main metabolic pathway is the formation of bound residues, which were found in amounts of up to 47.2 % of applied radioactivity after 180 days in laboratory studies under standard conditions. Metabolites which would indicate cleavage of the bridging amino group were not observed. Mineralization (formation of CO2) amounted for up to 6 % applied radioactivity after one year under standard conditions. Under aerobic conditions HYPA was the major metabolite which is formed by hydrolysis of the phenyl ring chlorine of fluazinam to a hydroxyl group. The maximum amount found in laboratory studies under standard conditions was 13.9 % AR, after 48 days of incubation. MAPA and DAPA, which are formed by reduction of one or both NO2 groups, respectively, on the phenyl ring of fluazinam, were found in minor amounts. Under anaerobic conditions MAPA and DAPA were the major metabolites, whereas HYPA was found only in minor amounts. Degradation of fluazinam is accelerated and formation of NER is enhanced under anaerobic conditions but mineralization (CO2 formation) seems lower.